Pathway figure: Nicotinamide N-Methyltransferase: An Emerging Protagonist in Cancer Macro(r)evolution
Paper: Nicotinamide N-Methyltransferase: An Emerging Protagonist in Cancer Macro(r)evolution. Richard B. Parsons, et al. Biomolecules. 2021 Oct;11(10):1418. PMC8533529, F2
Text mining of the figure suggests these Homo sapiens genes: NNMT, NAMPT, SARM1
Text mining of the figure suggests these Mus musculus genes: Nnmt, H20, oh, Nampt, Sarm1

Caption: Summary of NAD+ synthesis using nicotinamide as substrate. In vertebrates, NAD+ is synthesised primarily from nicotinamide, obtained either from the diet or the actions of NAD+-consuming enzymes, via the salvage pathway. NAD+ is also cleaved by the NAD+-ase SARM1, releasing nicotinamide plus the signalling molecule (cyclic)ADP-ribose. Levels of nicotinamide are regulated by the N-methylation of nicotinamide, producing 1-methylnicotinamide, by nicotinamide N-methyltransferase. In invertebrates, NAD+ is synthesised from nicotinic acid, produced via the deamination of nicotinamide by nicotinamidase. The key intermediates in both pathways are boxed. MNA = 1-methylnicotinamide; NAM = nicotinamide; N(a)MN = nicotinamide(ate) mononucleotide; N(a)AD+ = nicotinamide(ate) adenine mononucleotide; NA = nicotinic acid; NNMT = nicotinamide N-methyltransferase; N(a)A(M)PT = nicotinamide(ate) phosphoribosyltransferase; N(a)MNAT = nicotinamide(ate) mononucleotide adenylyltransferase; NADA = nicotinamidase; NADS = NAD+ synthase; SAM = S-adenosylmethionine; SAH = S-adenosylhomocysteine; PPi = pyrophosphate; NH3 = glutamine; PPRP = phosphoribosyl diphosphate.
